One subsystem of iIS312_Trypomastigote, a genome-scale metabolic model of Trypanosoma cruzi Dm28c: 2 reactions and 3 genes.

- ATP C10H12N5O13P3 + L-Phenylalanine + TRNA(Phe) => AMP C10H12N5O7P + L-Phenylalanyl-tRNA(Phe) + Diphosphate in the cytosol. Phenylalanyl-tRNA synthetase (EC 6.1.1.20), encoded by TCDM_04396 or TCDM_04472.
- ATP C10H12N5O13P3 + TRNA(Tyr) + L-Tyrosine => AMP C10H12N5O7P + Diphosphate + L-Tyrosyl-tRNA(Tyr) in the cytosol. Tyrosyl-tRNA synthetase (EC 6.1.1.1), encoded by TCDM_06724.

Subsystem: *Phenylalanine, Tyrosine, Tryptophan biosynthesis